Relations of Homo sapiens TRIM64 in Comparative Toxicogenomics Database, through Pathway Commons
This database curates links between chemicals and genes. Its gene-to-gene pairs are inferred by rule, often only because both genes are linked to the same chemical, so the cited papers may not show a direct effect.

TRIM64 is affected by CGP 52608 [PMID 28238834]; valproic acid [PMID 29154799].
TRIM64 is in a complex with RORA.